DAF-12, a nuclear hormone receptor regulating development and lifespan
Comparative metabolomics reveals endogenous ligands of DAF-12, a nuclear hormone receptor regulating C. elegans development and lifespan. Parag Mahanti, et al. Cell Metab. ;19(1):73-83. PMC3924769, F6

(A) Comparison of NHR signaling in nematodes and mammals. In nematodes, oxidation/epimerization in position 3, oxidation in position 7, and side chain oxidation produces ligands of DAF-12, whereas similar modification of the steroid skeleton in mammals produces bile acids that serve as ligands of farnesoid X receptor (FXR) () and possibly LXR (). Colors are used to highlight the functions of known enzymes in this pathway, whereas enzymes introducing the structural features highlighted in gray have not been described.(B) Biosynthesis model for DAF-12-ligands regulating development and lifespan. Enzymes in the XXX cells downstream of insulin and TGF-β signaling produce small quantities of DAF-12 ligands, which trigger additional biosynthesis of DAF-12 ligands via upregulation of DAF-9 expression in the hypodermis, dependent on intestinally expressed DAF-36 and possibly other tissues. Although DAF-9 has been assumed to act directly upstream of DAF-12, our results suggest that DAF-9 may act on a variety of different substrates, including both 3-keto and 3-hydroxy sterols. Ligand biosynthesis is additionally regulated by STRM-1 and feedback through DAF-12. The lifespan-increasing effects of DAF-12 ligands depend on germ cell removal.

Automatic matches of the figure's words to Caenorhabditis elegans gene names (unchecked): strm-1, hsd-1, daf-9, daf-36, daf-12, dhs-16
Automatic matches of the figure's words to Homo sapiens gene names (unchecked): HSD3B7, CYP27A1, ACOX2, ADA
